Class: G protein-coupled receptor

Members:
5-HT1A receptor: HTR1A (5-hydroxytryptamine receptor 1A)
5-HT1B receptor: HTR1B (5-hydroxytryptamine receptor 1B)
5-HT1D receptor: HTR1D (5-hydroxytryptamine receptor 1D)
5-ht1e receptor: HTR1E (5-hydroxytryptamine receptor 1E)
5-HT1F receptor: HTR1F (5-hydroxytryptamine receptor 1F)
5-HT2A receptor: HTR2A (5-hydroxytryptamine receptor 2A)
5-HT2B receptor: HTR2B (5-hydroxytryptamine receptor 2B)
5-HT2C receptor: HTR2C (5-hydroxytryptamine receptor 2C)
5-HT4 receptor: HTR4 (5-hydroxytryptamine receptor 4)
5-HT5A receptor: HTR5A (5-hydroxytryptamine receptor 5A)
5-ht5b receptor: HTR5BP (5-hydroxytryptamine receptor 5B, pseudogene)
5-HT6 receptor: HTR6 (5-hydroxytryptamine receptor 6)
5-HT7 receptor: HTR7 (5-hydroxytryptamine receptor 7)

Target family: 5-Hydroxytryptamine receptors